MVB (multivesicular bodies)
Signalling relations curated in SPIKE. Organism: Homo sapiens.
vesicles, part of endocytosis pathway

Upstream: VAMP3 activates (+) the regulation of the regulation of Amphisome by Autophagosome by MVB, acting on MVB. vSNARE promotes fusion [Fader 2009, PMID 19781582]
Upstream: RAB11A activates (+) the regulation of the regulation of Amphisome by Autophagosome by MVB, acting on MVB [Fader 2008, PMID 17999726]
Downstream: MVB activates (+) the regulation of Amphisome by Autophagosome, acting on Autophagosome. MVB fuses with autophagosome to generate amphisome [Simonsen 2009, PMID 19797076]